MNXR199635: exo-acting protein-alpha-N-acetylgalactosaminidase

Reaction: N-acetyl-D-galactosamine (MNXM1105933) + a [protein]-(L-serine/L-threonine) (MNXM147004) = a Tn antigen (MNXM739754) + H2O (WATER)
Mass and charge balanced.
Compounds:
- N-acetyl-D-galactosamine (MNXM1105933; chebi:28037), C8H15NO6, charge 0, SMILES CC(=O)N[C@H]1C(O)O[C@H](CO)[C@H](O)[C@@H]1O
- a [protein]-(L-serine/L-threonine) (MNXM147004; metacycM:Protein-L-serine-or-L-threonine), C3H4NO2*3, charge 0, SMILES [*]N[C@H](C([*])=O)C([*])O
- a Tn antigen (MNXM739754; metacycM:D-Gal-NAc--Glycoproteins), C11H17N2O7*3, charge 0, SMILES [*]N[C@H](C([*])=O)C([*])O[C@H]1O[C@H](CO)[C@H](O)[C@H](O)[C@H]1NC(C)=O
- H2O (WATER; mnx:WATER), H2O, charge 0, SMILES [H]O[H]
EC numbers: 3.2.1.217 (exo-acting protein-alpha-N-acetylgalactosaminidase)

The same reaction in each source database:
- MetaCyc RXN-22907: a Tn antigen + H2O => a [protein]-(L-serine/L-threonine) + N-acetyl-D-galactosamine
